Reaction catalysed:
- (2R)-2,3-dihydroxy-3-methylbutanoate + NADP(+) = (2S)-2-acetolactate + NADPH + H(+)
- (2R,3R)-2,3-dihydroxy-3-methylpentanoate + NADP(+) = (S)-2-ethyl-2-hydroxy-3-oxobutanoate + NADPH + H(+)
Rhea reactions: (2R,3R)-2,3-dihydroxy-3-methylpentanoate + NADP(+) = (S)-2-ethyl-2-hydroxy-3-oxobutanoate + NADPH + H(+) (RHEA:13493); (2R)-2,3-dihydroxy-3-methylbutanoate + NADP(+) = (2S)-2-acetolactate + NADPH + H(+) (RHEA:22068)
Cofactors recorded on its proteins: Mg(2+) (640)
Pathways recorded on its proteins:
- Amino-acid biosynthesis; L-isoleucine biosynthesis; L-isoleucine from 2-oxobutanoate (642)
- Amino-acid biosynthesis; L-valine biosynthesis; L-valine from pyruvate (642)

Swiss-Prot proteins (642 in 633 organisms):
- Acaryochloris marina (strain MBIC 11017): ilvC (B0CE35)
- Acetivibrio thermocellus (strain ATCC 27405 / DSM 1237 / JCM 9322 / NBRC 103400 / NCIMB 10682 / NRRL B-4536 / VPI 7372) (Clostridium thermocellum): ilvC (A3DIE1)
- Acidiphilium cryptum (strain JF-5): ilvC (A5G1L8)
- Acidithiobacillus ferrooxidans (strain ATCC 23270 / DSM 14882 / CIP 104768 / NCIMB 8455) (Ferrobacillus ferrooxidans (strain ATCC 23270)): ilvC (B7J643)
- Acidithiobacillus ferrooxidans (strain ATCC 53993 / BNL-5-31) (Leptospirillum ferrooxidans (ATCC 53993)): ilvC (B5EP52)
- Acidobacterium capsulatum (strain ATCC 51196 / DSM 11244 / BCRC 80197 / JCM 7670 / NBRC 15755 / NCIMB 13165 / 161): ilvC (C1F6Z5)
- Acidovorax ebreus (strain TPSY) (Diaphorobacter sp. (strain TPSY)): ilvC (B9MA35)
- Acidovorax sp. (strain JS42): ilvC (A1W6T4)
- Acinetobacter baumannii (strain AB0057): ilvC (B7I5I9)
- Acinetobacter baumannii (strain AB307-0294): ilvC (B7H047)
- Acinetobacter baumannii (strain ACICU): ilvC (B2HTC8)
- Acinetobacter baumannii (strain ATCC 17978 / DSM 105126 / CIP 53.77 / LMG 1025 / NCDC KC755 / 5377): ilvC (A3M254)
- Acinetobacter baumannii (strain AYE): ilvC (B0V5G8)
- Acinetobacter baumannii (strain SDF): ilvC (B0VKP5)
- Acinetobacter baylyi (strain ATCC 33305 / BD413 / ADP1): ilvC (Q6F821)
- Actinobacillus pleuropneumoniae serotype 3 (strain JL03): ilvC (B0BTD3)
- Actinobacillus pleuropneumoniae serotype 5b (strain L20): ilvC (A3N3E9)
- Actinobacillus succinogenes (strain ATCC 55618 / DSM 22257 / CCUG 43843 / 130Z): ilvC (A6VLU1)
- Aeromonas hydrophila subsp. hydrophila (strain ATCC 7966 / DSM 30187 / BCRC 13018 / CCUG 14551 / JCM 1027 / KCTC 2358 / NCIMB 9240 / NCTC 8049): ilvC (A0KEM1)
- Aeromonas salmonicida (strain A449): ilvC (A4STE2)
- Afipia carboxidovorans (strain ATCC 49405 / DSM 1227 / KCTC 32145 / OM5) (Oligotropha carboxidovorans): ilvC (B6JB83)
- Agrobacterium fabrum (strain C58 / ATCC 33970) (Agrobacterium tumefaciens (strain C58)): ilvC (Q8UDV0)
- Akkermansia muciniphila (strain ATCC BAA-835 / DSM 22959 / JCM 33894 / BCRC 81048 / CCUG 64013 / CIP 107961 / Muc): ilvC (B2URB8)
- Albidiferax ferrireducens (strain ATCC BAA-621 / DSM 15236 / T118) (Rhodoferax ferrireducens): ilvC (Q21T70)
- Alcanivorax borkumensis (strain ATCC 700651 / DSM 11573 / NCIMB 13689 / SK2): ilvC (Q0VSB5)
- Aliarcobacter butzleri (strain RM4018) (Arcobacter butzleri): ilvC (A8ERD8)
- Alicyclobacillus acidocaldarius subsp. acidocaldarius (strain ATCC 27009 / DSM 446 / BCRC 14685 / JCM 5260 / KCTC 1825 / NBRC 15652 / NCIMB 11725 / NRRL B-14509 / 104-IA) (Bacillus acidocaldarius): ilvC (C8WR67)
- Aliivibrio fischeri (strain ATCC 700601 / ES114) (Vibrio fischeri): ilvC (Q5E1S3)
- Aliivibrio fischeri (strain MJ11) (Vibrio fischeri): ilvC (B5FCV4)
- Aliivibrio salmonicida (strain LFI1238) (Vibrio salmonicida (strain LFI1238)): ilvC (B6EP33)
- Alkalilimnicola ehrlichii (strain ATCC BAA-1101 / DSM 17681 / MLHE-1): ilvC (Q0AB89)
- Alkaliphilus metalliredigens (strain QYMF): ilvC (A6TTL2)
- Alteromonas mediterranea (strain DSM 17117 / CIP 110805 / LMG 28347 / Deep ecotype): ilvC (B4S1X4)
- Anaeromyxobacter dehalogenans (strain 2CP-C): ilvC (Q2IJB7)
- Anaeromyxobacter dehalogenans (strain ATCC BAA-258 / DSM 21875 / 2CP-1): ilvC (B8J829)
- Anaeromyxobacter sp. (strain K): ilvC (B4UAN4)
- Anoxybacillus flavithermus (strain DSM 21510 / WK1): ilvC (B7GH18)
- Aquifex aeolicus (strain VF5): ilvC (O67289)
- Arabidopsis thaliana (Mouse-ear cress): At3g58610 (Q05758)
- Aromatoleum aromaticum (strain DSM 19018 / LMG 30748 / EbN1) (Azoarcus sp. (strain EbN1)): ilvC (Q5NXP4)
- Arthrobacter sp. (strain FB24): ilvC (A0JXZ6)
- Azoarcus olearius: ilvC (A1KAB7)
- Azorhizobium caulinodans (strain ATCC 43989 / DSM 5975 / JCM 20966 / LMG 6465 / NBRC 14845 / NCIMB 13405 / ORS 571): ilvC (A8I679)
- Azotobacter vinelandii (strain DJ / ATCC BAA-1303): ilvC (C1DFH7)
- Bacillus anthracis: ilvC1 (Q81T69), ilvC2 (Q81S27)
- Bacillus cereus (strain ATCC 10987 / NRS 248): ilvC1 (Q73BA1), ilvC2 (Q73A47)
- Bacillus cereus (strain ATCC 14579 / DSM 31 / CCUG 7414 / JCM 2152 / NBRC 15305 / NCIMB 9373 / NCTC 2599 / NRRL B-3711): ilvC1 (Q81G13), ilvC2 (Q81F27)
- Bacillus cereus (strain ZK / E33L): ilvC1 (Q63DX9), ilvC2 (Q63CV4)
- Bacillus cytotoxicus (strain DSM 22905 / CIP 110041 / 391-98 / NVH 391-98): ilvC (A7GMU0)
- Bacillus licheniformis (strain ATCC 14580 / DSM 13 / JCM 2505 / CCUG 7422 / NBRC 12200 / NCIMB 9375 / NCTC 10341 / NRRL NRS-1264 / Gibson 46): ilvC (Q65GI7)
- Bacillus pumilus (strain SAFR-032): ilvC (A8FFW6)
- Bacillus subtilis (strain 168): ilvC (P37253)
- Bacillus thuringiensis subsp. konkukian (strain 97-27): ilvC1 (Q6HLF4), ilvC2 (Q6HKA1)
- Bacillus velezensis (strain DSM 23117 / BGSC 10A6 / LMG 26770 / FZB42) (Bacillus amyloliquefaciens subsp. plantarum): ilvC (A7Z7B9)
- Bartonella bacilliformis (strain ATCC 35685 / KC583 / Herrer 020/F12,63): ilvC (A1UT97)
- Bartonella henselae (strain ATCC 49882 / DSM 28221 / CCUG 30454 / Houston 1) (Rochalimaea henselae): ilvC (Q6G2T6)
- Bartonella quintana (strain Toulouse) (Rochalimaea quintana): ilvC (Q6FZ98)
- Bartonella tribocorum (strain DSM 28219 / CCUG 45778 / CIP 105476 / IBS 506): ilvC (A9IW67)
- Beijerinckia indica subsp. indica (strain ATCC 9039 / DSM 1715 / NCIMB 8712): ilvC (B2IHY4)
- Beutenbergia cavernae (strain ATCC BAA-8 / DSM 12333 / CCUG 43141 / JCM 11478 / NBRC 16432 / NCIMB 13614 / HKI 0122): ilvC (C5C2I2)
- Bifidobacterium animalis subsp. lactis (strain AD011): ilvC (B8DVE0)
- Bifidobacterium longum (strain NCC 2705): ilvC1 (Q8G6V2), ilvC2 (Q8G6V1)
- Blochmanniella floridana: ilvC (Q7VRM0)
- Blochmanniella pennsylvanica (strain BPEN): ilvC (Q491Z2)
- Bordetella avium (strain 197N): ilvC (Q2KWH7)
- Bordetella bronchiseptica (strain ATCC BAA-588 / NCTC 13252 / RB50) (Alcaligenes bronchisepticus): ilvC (Q7WCP6)
- Bordetella parapertussis (strain 12822 / ATCC BAA-587 / NCTC 13253): ilvC (Q7W566)
- Bordetella pertussis (strain Tohama I / ATCC BAA-589 / NCTC 13251): ilvC (Q7VZU4)
- Bordetella petrii (strain ATCC BAA-461 / DSM 12804 / CCUG 43448 / CIP 107267 / Se-1111R): ilvC (A9IGJ3)
- Brachyspira hyodysenteriae (strain ATCC 49526 / WA1): ilvC (C0R090)
- Bradyrhizobium diazoefficiens (strain JCM 10833 / BCRC 13528 / IAM 13628 / NBRC 14792 / USDA 110): ilvC (Q89G50)
- Bradyrhizobium sp. (strain BTAi1 / ATCC BAA-1182): ilvC (A5EPB5)
- Bradyrhizobium sp. (strain ORS 278): ilvC (A4YZA6)
- Brevibacillus brevis (strain 47 / JCM 6285 / NBRC 100599): ilvC (C0Z9C7)
- Brucella abortus (strain 2308): ilvC (Q2YQN2)
- Brucella abortus (strain S19): ilvC (B2S6K5)
- Brucella abortus biovar 1 (strain 9-941): ilvC (Q57CC7)
- Brucella anthropi (strain ATCC 49188 / DSM 6882 / CCUG 24695 / JCM 21032 / LMG 3331 / NBRC 15819 / NCTC 12168 / Alc 37) (Ochrobactrum anthropi): ilvC (A6WZX5)
- Brucella canis (strain ATCC 23365 / NCTC 10854 / RM-666): ilvC (A9M637)
- Brucella melitensis biotype 1 (strain ATCC 23456 / CCUG 17765 / NCTC 10094 / 16M): ilvC (Q8YI21)
- Brucella melitensis biotype 2 (strain ATCC 23457): ilvC (C0RE20)
- Brucella ovis (strain ATCC 25840 / 63/290 / NCTC 10512): ilvC (A5VRC9)
- Brucella suis (strain ATCC 23445 / NCTC 10510): ilvC (B0CHG8)
- Brucella suis biovar 1 (strain 1330): ilvC (Q8FZU1)
- Buchnera aphidicola subsp. Acyrthosiphon pisum (strain 5A): ilvC (B8D8F7)
- Buchnera aphidicola subsp. Acyrthosiphon pisum (strain APS) (Acyrthosiphon pisum symbiotic bacterium): ilvC (P57655)
- Buchnera aphidicola subsp. Acyrthosiphon pisum (strain Tuc7): ilvC (B8D8B4)
- Buchnera aphidicola subsp. Baizongia pistaciae (strain Bp): ilvC (Q89A20)
- Buchnera aphidicola subsp. Diuraphis noxia: ilvC (Q9RQ55)
- Buchnera aphidicola subsp. Macrosiphoniella ludovicianae: ilvC (Q9AQ96)
- Buchnera aphidicola subsp. Melaphis rhois: ilvC (Q9RQ47)
- Buchnera aphidicola subsp. Schizaphis graminum (strain Sg): ilvC (O51888)
- Buchnera aphidicola subsp. Schlechtendalia chinensis: ilvC (Q9RQ51)
- Buchnera aphidicola subsp. Uroleucon ambrosiae: ilvC (Q9AQA0)
- Buchnera aphidicola subsp. Uroleucon erigeronensis: ilvC (Q9AQ97)
- Buchnera aphidicola subsp. Uroleucon rurale: ilvC (Q9AQ98)
- Buchnera aphidicola subsp. Uroleucon sonchi: ilvC (Q9AQ99)
- Burkholderia ambifaria (strain ATCC BAA-244 / DSM 16087 / CCUG 44356 / LMG 19182 / AMMD) (Burkholderia cepacia (strain AMMD)): ilvC (Q0BDB6)
- Burkholderia ambifaria (strain MC40-6): ilvC (B1YTS0)
- Burkholderia cenocepacia (strain ATCC BAA-245 / DSM 16553 / LMG 16656 / NCTC 13227 / J2315 / CF5610) (Burkholderia cepacia (strain J2315)): ilvC (B4E5N5)
- Burkholderia cenocepacia (strain HI2424): ilvC (A0K937)
- Burkholderia lata (strain ATCC 17760 / DSM 23089 / LMG 22485 / NCIMB 9086 / R18194 / 383): ilvC (Q39ED2)
- Burkholderia mallei (strain ATCC 23344): ilvC (Q62IM0)
- Burkholderia mallei (strain NCTC 10229): ilvC (A2S472)
- Burkholderia mallei (strain NCTC 10247): ilvC (A3MI87)
- Burkholderia mallei (strain SAVP1): ilvC (A1V2K2)
- Burkholderia multivorans (strain ATCC 17616 / 249): ilvC (A9AJN1)
- Burkholderia orbicola (strain AU 1054): ilvC (Q1BUZ9)
- Burkholderia orbicola (strain MC0-3): ilvC (B1JVQ4)
- Burkholderia pseudomallei (strain 1106a): ilvC (A3NT91)
- Burkholderia pseudomallei (strain 1710b): ilvC (Q3JUC2)
- Burkholderia pseudomallei (strain 668): ilvC (A3N7K4)
- Burkholderia pseudomallei (strain K96243): ilvC (Q63VP6)
- Burkholderia thailandensis (strain ATCC 700388 / DSM 13276 / CCUG 48851 / CIP 106301 / E264): ilvC (Q2SZP8)
- Burkholderia vietnamiensis (strain G4 / LMG 22486) (Burkholderia cepacia (strain R1808)): ilvC (A4JGE3)
- Caldanaerobacter subterraneus subsp. tengcongensis (strain DSM 15242 / JCM 11007 / NBRC 100824 / MB4) (Thermoanaerobacter tengcongensis): ilvC (Q8RDK4)
- Caldicellulosiruptor bescii (strain ATCC BAA-1888 / DSM 6725 / KCTC 15123 / Z-1320) (Anaerocellum thermophilum): ilvC (B9MNV1)
- Caldicellulosiruptor saccharolyticus (strain ATCC 43494 / DSM 8903 / Tp8T 6331): ilvC (A4XIL7)
- Caldivirga maquilingensis (strain ATCC 700844 / DSM 13496 / JCM 10307 / IC-167): ilvC (A8MDY9)
- Campylobacter concisus (strain 13826): ilvC (A7ZEF1)
- Campylobacter curvus (strain 525.92): ilvC (A7GXQ8)
- Campylobacter fetus subsp. fetus (strain 82-40): ilvC (A0RQ02)
- Campylobacter hominis (strain ATCC BAA-381 / DSM 21671 / CCUG 45161 / LMG 19568 / NCTC 13146 / CH001A): ilvC (A7I0D4)
- Campylobacter jejuni (strain RM1221): ilvC (Q5HVD9)
- Campylobacter jejuni subsp. doylei (strain ATCC BAA-1458 / RM4099 / 269.97): ilvC (A7H4H9)
- Campylobacter jejuni subsp. jejuni serotype O:2 (strain ATCC 700819 / NCTC 11168): ilvC (Q9PHN5)
- Campylobacter jejuni subsp. jejuni serotype O:23/36 (strain 81-176): ilvC (A1VYZ2)
- Campylobacter jejuni subsp. jejuni serotype O:6 (strain 81116 / NCTC 11828): ilvC (A8FL53)
- Campylobacter lari (strain RM2100 / D67 / ATCC BAA-1060): ilvC (B9KCI3)
- Carboxydothermus hydrogenoformans (strain ATCC BAA-161 / DSM 6008 / Z-2901): ilvC (Q3AEQ7)
- Caulobacter sp. (strain K31): ilvC (B0T4Y1)
- Caulobacter vibrioides (strain ATCC 19089 / CIP 103742 / CB 15) (Caulobacter crescentus): ilvC (Q9A6H4)
- Caulobacter vibrioides (strain NA1000 / CB15N) (Caulobacter crescentus): ilvC (B8GXW2)
- Cellvibrio japonicus (strain Ueda107) (Pseudomonas fluorescens subsp. cellulosa): ilvC (B3PK17)
- Cenarchaeum symbiosum (strain A): ilvC (A0RXE1)
- Cereibacter sphaeroides (strain ATCC 17023 / DSM 158 / JCM 6121 / CCUG 31486 / LMG 2827 / NBRC 12203 / NCIMB 8253 / ATH 2.4.1.) (Rhodobacter sphaeroides): ilvC (Q3J5C0)
- Cereibacter sphaeroides (strain ATCC 17025 / ATH 2.4.3) (Rhodobacter sphaeroides): ilvC (A4WQ93)
- Cereibacter sphaeroides (strain ATCC 17029 / ATH 2.4.9) (Rhodobacter sphaeroides): ilvC (A3PH14)
- Cereibacter sphaeroides (strain KD131 / KCTC 12085) (Rhodobacter sphaeroides): ilvC (B9KM37)
- Chelativorans sp. (strain BNC1): ilvC (Q11I83)
- Chlorobaculum tepidum (strain ATCC 49652 / DSM 12025 / NBRC 103806 / TLS) (Chlorobium tepidum): ilvC (Q8KER7)
- Chlorobium chlorochromatii (strain CaD3): ilvC (Q3APC3)
- Chlorobium limicola (strain DSM 245 / NBRC 103803 / 6330): ilvC (B3EHP0)
- Chlorobium luteolum (strain DSM 273 / BCRC 81028 / 2530) (Pelodictyon luteolum): ilvC (Q3B594)
- Chlorobium phaeobacteroides (strain BS1): ilvC (B3EKV1)
- Chlorobium phaeobacteroides (strain DSM 266 / SMG 266 / 2430): ilvC (A1BES5)
- Chlorobium phaeovibrioides (strain DSM 265 / 1930) (Prosthecochloris vibrioformis (strain DSM 265)): ilvC (A4SFC5)
- Chloroflexus aggregans (strain MD-66 / DSM 9485): ilvC (B8G7X1)
- Chloroflexus aurantiacus (strain ATCC 29364 / DSM 637 / Y-400-fl): ilvC (B9LGM7)
- Chloroflexus aurantiacus (strain ATCC 29366 / DSM 635 / J-10-fl): ilvC (A9WC26)
- Chloroherpeton thalassium (strain ATCC 35110 / GB-78): ilvC (B3QSP0)
- Christiangramia forsetii (strain DSM 17595 / CGMCC 1.15422 / KT0803) (Gramella forsetii): ilvC (A0M380)
- Chromobacterium violaceum (strain ATCC 12472 / DSM 30191 / JCM 1249 / CCUG 213 / NBRC 12614 / NCIMB 9131 / NCTC 9757 / MK): ilvC (Q7P0H9)
- Chromohalobacter israelensis (strain ATCC BAA-138 / DSM 3043 / CIP 106854 / NCIMB 13768 / 1H11) (Chromohalobacter salexigens): ilvC (Q1R092)
- Citrobacter koseri (strain ATCC BAA-895 / CDC 4225-83 / SGSC4696): ilvC (A8ACS4)
- Clavibacter michiganensis subsp. michiganensis (strain NCPPB 382): ilvC (A5CPY6)
- Clavibacter sepedonicus (Clavibacter michiganensis subsp. sepedonicus): ilvC (B0RIN6)
- Clostridioides difficile (strain 630) (Peptoclostridium difficile): ilvC (Q18C83)
- Clostridium acetobutylicum (strain ATCC 824 / DSM 792 / JCM 1419 / IAM 19013 / LMG 5710 / NBRC 13948 / NRRL B-527 / VKM B-1787 / 2291 / W): ilvC (Q97MV0)
- Clostridium beijerinckii (strain ATCC 51743 / NCIMB 8052) (Clostridium acetobutylicum): ilvC (A6LPX8)
- Clostridium botulinum (strain Alaska E43 / Type E3): ilvC (B2UYT8)
- Clostridium botulinum (strain Eklund 17B / Type B): ilvC (B2TIR4)
- Clostridium novyi (strain NT): ilvC (A0Q0E9)
- Colwellia psychrerythraea (strain 34H / ATCC BAA-681) (Vibrio psychroerythus): ilvC (Q47UP4)
- Corynebacterium aurimucosum (strain ATCC 700975 / DSM 44827 / CIP 107346 / CN-1) (Corynebacterium nigricans): ilvC (C3PFX1)
- Corynebacterium diphtheriae (strain ATCC 700971 / NCTC 13129 / Biotype gravis): ilvC (Q6NHN2)
- Corynebacterium efficiens (strain DSM 44549 / YS-314 / AJ 12310 / JCM 11189 / NBRC 100395): ilvC (Q8FPX1)
- Corynebacterium glutamicum (strain ATCC 13032 / DSM 20300 / JCM 1318 / BCRC 11384 / CCUG 27702 / LMG 3730 / NBRC 12168 / NCIMB 10025 / NRRL B-2784 / 534): ilvC (Q57179)
- Corynebacterium glutamicum (strain R): ilvC (A4QDN4)
- Corynebacterium jeikeium (strain K411): ilvC (Q4JUN9)
- Corynebacterium kroppenstedtii (strain DSM 44385 / JCM 11950 / CIP 105744 / CCUG 35717): ilvC (C4LJH6)
- Corynebacterium urealyticum (strain ATCC 43042 / DSM 7109): ilvC (B1VG26)
- Crocosphaera subtropica (strain ATCC 51142 / BH68) (Cyanothece sp. (strain ATCC 51142)): ilvC (B1WNP1)
- Cronobacter sakazakii (strain ATCC BAA-894) (Enterobacter sakazakii): ilvC (A7MQH1)
- Cupriavidus metallidurans (strain ATCC 43123 / DSM 2839 / NBRC 102507 / CH34) (Ralstonia metallidurans): ilvC (Q1LPX7)
- Cupriavidus necator (strain ATCC 17699 / DSM 428 / KCTC 22496 / NCIMB 10442 / H16 / Stanier 337) (Ralstonia eutropha): ilvC (Q0KCU2)
- Cupriavidus pinatubonensis (strain JMP 134 / LMG 1197) (Cupriavidus necator (strain JMP 134)): ilvC (Q473V5)
- Cupriavidus taiwanensis (strain DSM 17343 / BCRC 17206 / CCUG 44338 / CIP 107171 / LMG 19424 / R1) (Ralstonia taiwanensis (strain LMG 19424)): ilvC (B3R3V4)
- Cutibacterium acnes (strain DSM 16379 / KPA171202) (Propionibacterium acnes): ilvC (Q6A7Z2)
- Cyanothece sp. (strain PCC 7425 / ATCC 29141): ilvC (B8HNI6)
- Cytophaga hutchinsonii (strain ATCC 33406 / DSM 1761 / CIP 103989 / NBRC 15051 / NCIMB 9469 / D465): ilvC (Q11VZ3)
- Dechloromonas aromatica (strain RCB): ilvC (Q47BH8)
- Dehalococcoides mccartyi (strain ATCC BAA-2100 / JCM 16839 / KCTC 5957 / BAV1): ilvC (A5FR44)
- Dehalococcoides mccartyi (strain ATCC BAA-2266 / KCTC 15142 / 195) (Dehalococcoides ethenogenes (strain 195)): ilvC (Q3Z891)
- Dehalococcoides mccartyi (strain CBDB1): ilvC (Q3ZXI2)
- Deinococcus deserti (strain DSM 17065 / CIP 109153 / LMG 22923 / VCD115): ilvC (C1CWT7)
- Deinococcus geothermalis (strain DSM 11300 / CIP 105573 / AG-3a): ilvC (Q1J0T2)
- Deinococcus radiodurans (strain ATCC 13939 / DSM 20539 / JCM 16871 / CCUG 27074 / LMG 4051 / NBRC 15346 / NCIMB 9279 / VKM B-1422 / R1): ilvC (Q9RU74)
- Delftia acidovorans (strain DSM 14801 / SPH-1): ilvC (A9BME9)
- Desulfitobacterium hafniense (strain DSM 10664 / DCB-2): ilvC (B8FU98)
- Desulfitobacterium hafniense (strain Y51): ilvC (Q24XT5)
- Desulforamulus reducens (strain ATCC BAA-1160 / DSM 100696 / MI-1) (Desulfotomaculum reducens): ilvC (A4J179)
- Desulfovibrio desulfuricans (strain ATCC 27774 / DSM 6949 / MB): ilvC (B8J2E2)
- Dictyoglomus thermophilum (strain ATCC 35947 / DSM 3960 / H-6-12): ilvC (B5YEF3)
- Dictyoglomus turgidum (strain DSM 6724 / Z-1310): ilvC (B8E2W8)
- Dinoroseobacter shibae (strain DSM 16493 / NCIMB 14021 / DFL 12): ilvC (A8LS39)
- Ectopseudomonas mendocina (strain ymp) (Pseudomonas mendocina): ilvC (A4XR11)
- Edwardsiella ictaluri (strain 93-146): ilvC (C5BBA8)
- Enterobacter sp. (strain 638): ilvC (A4WG34)
- Erwinia tasmaniensis (strain DSM 17950 / CFBP 7177 / CIP 109463 / NCPPB 4357 / Et1/99): ilvC (B2VG69)
- Erythrobacter litoralis (strain HTCC2594): ilvC (Q2NAU8)
- Escherichia coli (strain 55989 / EAEC): ilvC (B7L8B5)
- Escherichia coli (strain ATCC 8739 / DSM 1576 / NBRC 3972 / NCIMB 8545 / WDCM 00012 / Crooks): ilvC (B1IWC4)
- Escherichia coli (strain K12 / DH10B): ilvC (B1X9Z0)
- Escherichia coli (strain K12 / MC4100 / BW2952): ilvC (C4ZZ44)
- Escherichia coli (strain K12): ilvC (P05793)
- Escherichia coli (strain SE11): ilvC (B6I4B1)
- Escherichia coli (strain SMS-3-5 / SECEC): ilvC (B1LLU9)
- Escherichia coli (strain UTI89 / UPEC): ilvC (Q1R4G3)
- Escherichia coli O127:H6 (strain E2348/69 / EPEC): ilvC (B7UMN1)
- Escherichia coli O139:H28 (strain E24377A / ETEC): ilvC (A7ZTX6)
- Escherichia coli O157:H7: ilvC (P58256)
- Escherichia coli O157:H7 (strain EC4115 / EHEC): ilvC (B5YY23)
- Escherichia coli O17:K52:H18 (strain UMN026 / ExPEC): ilvC (B7NF81)
- Escherichia coli O1:K1 / APEC: ilvC (A1AHU6)
- Escherichia coli O45:K1 (strain S88 / ExPEC): ilvC (B7MGI6)
- Escherichia coli O6:H1 (strain CFT073 / ATCC 700928 / UPEC): ilvC (Q8FBR2)
- Escherichia coli O6:K15:H31 (strain 536 / UPEC): ilvC (Q0TAU6)
- Escherichia coli O7:K1 (strain IAI39 / ExPEC): ilvC (B7NTG7)
- Escherichia coli O8 (strain IAI1): ilvC (B7M5C2)
- Escherichia coli O81 (strain ED1a): ilvC (B7N269)
- Escherichia coli O9:H4 (strain HS): ilvC (A8A6N0)
- Escherichia fergusonii (strain ATCC 35469 / DSM 13698 / CCUG 18766 / IAM 14443 / JCM 21226 / LMG 7866 / NBRC 102419 / NCTC 12128 / CDC 0568-73): ilvC (B7LU79)
- Flavobacterium johnsoniae (strain ATCC 17061 / DSM 2064 / JCM 8514 / BCRC 14874 / CCUG 350202 / NBRC 14942 / NCIMB 11054 / UW101) (Cytophaga johnsonae): ilvC (A5FFY3)
- Frankia alni (strain DSM 45986 / CECT 9034 / ACN14a): ilvC (Q0RDI8)
- Frankia casuarinae (strain DSM 45818 / CECT 9043 / HFP020203 / CcI3): ilvC (Q2J6V2)
- Gamma-proteobacterium EBAC31A08: ilvC (Q9F7L6)
- Geobacillus kaustophilus (strain HTA426): ilvC (Q5KWJ2)
- Geobacillus sp. (strain WCH70): ilvC (C5D5M1)
- Geobacillus thermodenitrificans (strain NG80-2): ilvC (A4IRH9)
- Geobacter metallireducens (strain ATCC 53774 / DSM 7210 / GS-15): ilvC (Q39W76)
- Geobacter sulfurreducens (strain ATCC 51573 / DSM 12127 / PCA): ilvC (Q74BW9)
- Geotalea daltonii (strain DSM 22248 / JCM 15807 / FRC-32) (Geobacter daltonii): ilvC (B9M5B1)
- Geotalea uraniireducens (strain Rf4) (Geobacter uraniireducens): ilvC (A5G7V3)
- Gillisella ampelina (strain ATCC BAA-846 / DSM 112012 / S4) (Agrobacterium vitis): ilvC (B9JXM6)
- Glaesserella parasuis serovar 5 (strain SH0165) (Haemophilus parasuis): ilvC (B8F6G2)
- Gloeobacter violaceus (strain ATCC 29082 / PCC 7421): ilvC (Q7NH80)
- Gloeothece citriformis (strain PCC 7424) (Cyanothece sp. (strain PCC 7424)): ilvC (B7KF23)
- Gluconacetobacter diazotrophicus (strain ATCC 49037 / DSM 5601 / CCUG 37298 / CIP 103539 / LMG 7603 / PAl5): ilvC (A9GZJ4)
- Gluconobacter oxydans (strain 621H) (Gluconobacter suboxydans): ilvC (Q5FRY8)
- Granulibacter bethesdensis (strain ATCC BAA-1260 / CGDNIH1): ilvC (Q0BS26)
- Haemophilus influenzae (strain 86-028NP): ilvC (Q4QMN4)
- Haemophilus influenzae (strain ATCC 51907 / DSM 11121 / KW20 / Rd): ilvC (P44822)
- Haemophilus influenzae (strain PittEE): ilvC (A5UE34)
- Haemophilus influenzae (strain PittGG): ilvC (A5UHH1)
- Hahella chejuensis (strain KCTC 2396): ilvC (Q2S9V9)
- Halalkalibacterium halodurans (strain ATCC BAA-125 / DSM 18197 / FERM 7344 / JCM 9153 / C-125) (Bacillus halodurans): ilvC (Q9K8E7)
- Haloarcula marismortui (strain ATCC 43049 / DSM 3752 / JCM 8966 / VKM B-1809) (Halobacterium marismortui): ilvC (Q5V520)
- Haloquadratum walsbyi (strain DSM 16790 / HBSQ001): ilvC (Q18GT4)
- Halorhodospira halophila (strain DSM 244 / SL1) (Ectothiorhodospira halophila (strain DSM 244 / SL1)): ilvC (A1WUW3)
- Halothermothrix orenii (strain H 168 / OCM 544 / DSM 9562): ilvC (B8CX20)
- Helicobacter acinonychis (strain Sheeba): ilvC (Q17X66)
- Helicobacter hepaticus (strain ATCC 51449 / 3B1): ilvC (Q7VGW6)
- Helicobacter pylori (strain ATCC 700392 / 26695) (Campylobacter pylori): ilvC (O25097)
- Helicobacter pylori (strain HPAG1): ilvC (Q1CUH1)
- Helicobacter pylori (strain J99 / ATCC 700824) (Campylobacter pylori J99): ilvC (Q9ZMA9)
- Helicobacter pylori (strain P12): ilvC (C0QMX0)
- Helicobacter pylori (strain Shi470): ilvC (B2USG1)
- Heliobacterium modesticaldum (strain ATCC 51547 / Ice1): ilvC (B0TCQ9)
- Herminiimonas arsenicoxydans: ilvC (A4G4H8)
- Herpetosiphon aurantiacus (strain ATCC 23779 / DSM 785 / 114-95): ilvC (A9AZM5)
- Histophilus somni (strain 129Pt) (Haemophilus somnus): ilvC (Q0I511)
- Histophilus somni (strain 2336) (Haemophilus somnus): ilvC (B0UWE8)
- Hydrogenovibrio crunogenus (strain DSM 25203 / XCL-2) (Thiomicrospira crunogena): ilvC (Q31HZ1)
- Hyphomonas neptunium (strain ATCC 15444): ilvC (Q0C516)
- Jannaschia sp. (strain CCS1): ilvC (Q28T07)
- Janthinobacterium sp. (strain Marseille) (Minibacterium massiliensis): ilvC (A6SZZ1)
- Kineococcus radiotolerans (strain ATCC BAA-149 / DSM 14245 / SRS30216): ilvC (A6W7N6)
- Klebsiella pneumoniae subsp. pneumoniae (strain ATCC 700721 / MGH 78578): ilvC (A6TGG1)
- Klebsiella variicola (strain 342) (Klebsiella pneumoniae): ilvC (B5XYZ8)
- Kocuria rhizophila (strain ATCC 9341 / DSM 348 / NBRC 103217 / DC2201): ilvC (B2GFJ7)
- Koribacter versatilis (strain Ellin345): ilvC (Q1ILZ3)
- Lachnoclostridium phytofermentans (strain ATCC 700394 / DSM 18823 / ISDg) (Clostridium phytofermentans): ilvC (A9KQ65)
- Lactococcus lactis subsp. cremoris (strain MG1363): ilvC (A2RKQ6)
- Lactococcus lactis subsp. cremoris (strain SK11): ilvC (Q02YY8)
- Lactococcus lactis subsp. lactis (strain IL1403) (Streptococcus lactis): ilvC (Q02138)
- Laribacter hongkongensis (strain HLHK9): ilvC (C1DA41)
- Leifsonia xyli subsp. xyli (strain CTCB07): ilvC (Q6AEP2)
- Leptospira biflexa serovar Patoc (strain Patoc 1 / ATCC 23582 / Paris): ilvC (B0SL33)
- Leptospira biflexa serovar Patoc (strain Patoc 1 / Ames): ilvC (B0SCQ5)
- Leptospira borgpetersenii serovar Hardjo-bovis (strain JB197): ilvC (Q04P56)
- Leptospira borgpetersenii serovar Hardjo-bovis (strain L550): ilvC (Q056H8)
- Leptospira interrogans serogroup Icterohaemorrhagiae serovar Lai (strain 56601): ilvC (Q8EYH2)
- Leptospira interrogans serogroup Icterohaemorrhagiae serovar copenhageni (strain Fiocruz L1-130): ilvC (Q72M00)
- Leptothrix cholodnii (strain ATCC 51168 / LMG 8142 / SP-6) (Leptothrix discophora (strain SP-6)): ilvC (B1XYB1)
- Leuconostoc mesenteroides subsp. cremoris: ilvC (P97115)
- Leuconostoc mesenteroides subsp. mesenteroides (strain ATCC 8293 / DSM 20343 / BCRC 11652 / CCM 1803 / JCM 6124 / NCDO 523 / NBRC 100496 / NCIMB 8023 / NCTC 12954 / NRRL B-1118 / 37Y): ilvC (Q03UU4)
- Listeria innocua serovar 6a (strain ATCC BAA-680 / CLIP 11262): ilvC (Q92A29)
- Listeria monocytogenes serotype 4a (strain HCC23): ilvC (B8DBU5)
- Listeria monocytogenes serotype 4b (strain CLIP80459): ilvC (C1KWT0)
- Listeria monocytogenes serotype 4b (strain F2365): ilvC (Q71Y36)
- Listeria monocytogenes serovar 1/2a (strain ATCC BAA-679 / EGD-e): ilvC (Q8Y5S0)
- Listeria welshimeri serovar 6b (strain ATCC 35897 / DSM 20650 / CCUG 15529 / CIP 8149 / NCTC 11857 / SLCC 5334 / V8): ilvC (A0AK91)
- Lysinibacillus sphaericus (strain C3-41): ilvC (B1HR99)
- Macrococcoides caseolyticum (strain JCSC5402) (Macrococcus caseolyticus): ilvC (B9EBF4)
- Magnetococcus marinus (strain ATCC BAA-1437 / JCM 17883 / MC-1): ilvC (A0L626)
- Magnetospirillum molischianum (Rhodospirillum molischianum): ilvC (O32414)
- Mannheimia succiniciproducens (strain KCTC 0769BP / MBEL55E): ilvC (Q65WK8)
- Maridesulfovibrio salexigens (strain ATCC 14822 / DSM 2638 / NCIMB 8403 / VKM B-1763) (Desulfovibrio salexigens): ilvC (C6BXE6)
- Marinobacter nauticus (strain ATCC 700491 / DSM 11845 / VT8) (Marinobacter aquaeolei): ilvC (A1TZ11)
- Marinomonas sp. (strain MWYL1): ilvC (A6W216)
- Mesorhizobium japonicum (strain LMG 29417 / CECT 9101 / MAFF 303099) (Mesorhizobium loti (strain MAFF 303099)): ilvC (Q98KM7)
- Methanobrevibacter smithii (strain ATCC 35061 / DSM 861 / OCM 144 / PS): ilvC (A5UMJ9)
- Methanocaldococcus jannaschii (strain ATCC 43067 / DSM 2661 / JAL-1 / JCM 10045 / NBRC 100440) (Methanococcus jannaschii): ilvC (Q58938)
- Methanocella arvoryzae (strain DSM 22066 / NBRC 105507 / MRE50): ilvC (Q0W834)
- Methanococcoides burtonii (strain DSM 6242 / NBRC 107633 / OCM 468 / ACE-M): ilvC (Q12Y03)

This is EC 1.1.1.86, ketol-acid reductoisomerase (NADP(+)).
Other names: acetohydroxy acid isomeroreductase; alpha-keto-beta-hydroxylacyl reductoisomerase; dihydroxyisovalerate dehydrogenase (isomerizing)
Class: Oxidoreductases (EC 1.-.-.-) > Acting on the CH-OH group of donors (EC 1.1.-.-) > With NAD(+) or NADP(+) as acceptor (EC 1.1.1.-)
Comments:
- The enzyme, found in many bacteria and archaea, is specific for NADPH (cf. EC 1.1.1.382 and EC 1.1.1.383).
- Formerly EC 1.1.1.89. (part 1 of 2)
